# Castor oil
KEGG drug group DG00071

## Class
- Gastrointestinal agent
- DG01770  Laxative

## Members
- D06462  Castor oil (JP18/USP)  <JP>
- D03418  Aromatic castor oil (JP18)  <JP>

## Comment
- ATC code: A06AB05
